Ortholog: subtilase-type serine protease
KEGG ortholog K12685
Symbol: ssp
EC: 3.4.21.-

Functional classification:
KEGG Orthology (KO) > Brite Hierarchies > Protein families: signaling and cellular processes > Transporters
KEGG Orthology (KO) > Brite Hierarchies > Protein families: signaling and cellular processes > Secretion system
Transporters > Other transporters > Pores ion channels
Secretion system > Type V secretion system > Autotransporter-1 (AT-1) family

Genes in model organisms:
Pseudomonas aeruginosa PAO1: PA3535

Cross-references:
COG: COG4625
TC: 1.B.12.5.1 1.B.12.5.3

References:
Ohnishi Y et al. Two genes encoding serine protease homologues in Serratia marcescens and characterization of their products in Escherichia coli. J Biochem 121:902-13 (1997) PMID:9192732
Henderson IR et al. Type V protein secretion pathway: the autotransporter story. Microbiol Mol Biol Rev 68:692-744 (2004) doi:10.1128/MMBR.68.4.692-744.2004
Alamuri P and Mobley HL. A novel autotransporter of uropathogenic Proteus mirabilis is both a cytotoxin and an agglutinin. Mol Microbiol 68:997-1017 (2008) doi:10.1111/j.1365-2958.2008.06199.x
